Bis(1L-myo-inositol)-3,1'-phosphate 1-phosphate (cpd21043) in ModelSEED biochemistry

formula C12H21O17P2, charge -3, mass 502.0; SMILES O=P([O-])([O-])O[C@H]1[C@@H](O)[C@@H](OP(=O)([O-])O[C@@H]2[C@@H](O)[C@H](O)[C@@H](O)[C@H](O)[C@@H]2O)[C@H](O)[C@@H](O)[C@@H]1O; InChIKey ZFRNHZNPYSOZBU-MCUIPIIISA-K

Synonyms: (1R,2S,3R,4R,5S,6S)-2,3,4,5,6-pentahydroxycyclohexyl (1S,2R,3S,4S,5R,6R)-2,3,4,6-tetrahydroxy-5-(phosphonatooxy)cyclohexyl phosphate; L,L-di-myo-inositol 1,3'-phosphate 1'-phosphate; bis(1L-myo-inositol) 3,1'-phosphate 1-phosphate

KEGG C19799; MetaCyc CPD-12856; ChEBI 62576

Formed in:
- Inositol 3-phosphate + CDP-1L-myo-inositol <=> CMP + H+ + Bis(1L-myo-inositol)-3,1'-phosphate 1-phosphate (rxn16513, EC 2.7.8.34)
Consumed in:
- H2O + Bis(1L-myo-inositol)-3,1'-phosphate 1-phosphate => Phosphate + DIP (rxn22209)